pyrimethamine
Type: synthetic organic, approved drug

Targets:
- MATE2 [Slc47a2] (inhibitor, inhibition, family selective; pKi 6.3; mouse; PMID 20065018)
- Multidrug and toxin extrusion [SLC47A1] (inhibitor, inhibition, family selective; pKi 7.1; human; PMID 20065018)
- Plasmodium falciparum bifunctional dihydrofolate reductase-thymidylate synthase (pIC50 5.0; plasmodium falciparum k1; [3H]-hypoxanthine incorporation; PMID 22363211)
- Plasmodium falciparum bifunctional dihydrofolate reductase-thymidylate synthase (pIC50 7.2; plasmodium falciparum tm4; [3H]-hypoxanthine incorporation assay using wild-type P. falciparum (TM4); PMID 23035243)
- Plasmodium falciparum bifunctional dihydrofolate reductase-thymidylate synthase (pIC50 8.3; plasmodium falciparum d6; [3H]-hypoxanthine incorporation; PMID 22363211)
- Plasmodium falciparum bifunctional dihydrofolate reductase-thymidylate synthase (pIC50 4.0; plasmodium falciparum v1/s; [3H]-hypoxanthine incorporation assay using quadruple mutant P. falciparum (V1/S); PMID 23035243)
- Plasmodium falciparum bifunctional dihydrofolate reductase-thymidylate synthase (pIC50 5.0; plasmodium falciparum v1/s; [3H]-hypoxanthine incorporation; PMID 22363211)
- Plasmodium falciparum bifunctional dihydrofolate reductase-thymidylate synthase (pIC50 5.0; plasmodium falciparum w2; [3H]-hypoxanthine incorporation; PMID 22363211)
- Plasmodium falciparum bifunctional dihydrofolate reductase-thymidylate synthase (pIC50 5.1; plasmodium falciparum tm90c2a; [3H]-hypoxanthine incorporation; PMID 22363211)
- Plasmodium falciparum bifunctional dihydrofolate reductase-thymidylate synthase (pIC50 7.8; plasmodium falciparum nf54; [3H]-hypoxanthine incorporation; PMID 22363211)
- Plasmodium falciparum bifunctional dihydrofolate reductase-thymidylate synthase (pIC50 5.2; plasmodium falciparum 7g8; [3H]-hypoxanthine incorporation; PMID 22363211)